Reaction: H(+) (MNXM1) [side 1] + ADP (MNXM40333) [side 1] + beta-L-galactose (MNXM7129) [side 1] + phosphate (MNXM9) [side 1] = ATP (MNXM3) [side 1] + beta-L-galactose (MNXM7129) [side 2] + H2O (WATER) [side 1]
Mass and charge balanced. Transport between compartments.
Compounds:
- H(+) (MNXM1; mnx:PROTON), H, charge 1, SMILES [H+]
- ADP (MNXM40333; chebi:456216), C10H12N5O10P2, charge -3, SMILES NC1=NC=NC2=C1N=CN2[C@@H]1O[C@H](COP(=O)([O-])OP(=O)([O-])[O-])[C@@H](O)[C@H]1O
- beta-L-galactose (MNXM7129; chebi:37620), C6H12O6, charge 0, SMILES OC[C@@H]1O[C@H](O)[C@@H](O)[C@H](O)[C@@H]1O
- phosphate (MNXM9; chebi:43474), HO4P, charge -2, SMILES [H]OP(=O)([O-])[O-]
- ATP (MNXM3; chebi:30616), C10H12N5O13P3, charge -4, SMILES NC1=NC=NC2=C1N=CN2[C@@H]1O[C@H](COP(=O)([O-])OP(=O)([O-])OP(=O)([O-])[O-])[C@@H](O)[C@H]1O
- H2O (WATER; mnx:WATER), H2O, charge 0, SMILES [H]O[H]

The same reaction in each source database:
- ModelSEED: H2O [inside] + ATP [inside] + beta-L-galactose [outside] = ADP [inside] + Phosphate [inside] + H+ [inside] + beta-L-galactose [inside]

Names: monosaccharide-transporting ATPase; 3.6.3.17-RXN.ce.metaexp.L-GALACTOSE_L-GALACTOSE; ATP phosphohydrolase (monosaccharide-importing)
EC numbers: 3.6.3.17 (Transferred entry: 7.5.2.8)
Source identifiers: ModelSEED rxn18462
MetaNetX MNXR174782
